Organism: Psychromonadaceae/Aeromonadales
Source: RegPrecise 3
Regulator type: Transcription factor
Regulation mode: repressor
Genomes: Psychromonas sp. CNPT3 (3 genes); Psychromonas ingrahamii 37 (12 genes); Tolumonas auensis DSM 9187 (10 genes)
Most common sites: AAATTGGTAAACCAATTT, AAATTGGTAAACCAATTA, TTTTCGGTTAACCAATTT, CAGTTGGTCGACCAATCA, ATATAGGTCAACCAATTT, AAATTGGTTGACCTATAT

Regulated gene orthologs, most conserved first:
- uxuR (D-glucuronate repressor, GntR family): 3 of 3 genomes (PCNPT3_08370, Ping_0138, Tola_2887)
- uxuA (Mannonate dehydratase (EC 4.2.1.8)): 3 of 3 genomes (PCNPT3_08375, Ping_0136, Tola_2884)
- uxuP (predicted glucuronate TRAP transporter, periplasmic subunit): 2 of 3 genomes (PCNPT3_08365, Ping_0135)
- uxuB (D-mannonate oxidoreductase (EC 1.1.1.57)): 2 of 3 genomes (Ping_0132, Tola_2883)
- uxaC (Uronate isomerase (EC 5.3.1.12)): 2 of 3 genomes (Ping_0131, Tola_3025)
- ygjV (Conserved hypothetical protein): 2 of 3 genomes (Ping_0127, Tola_3028)
- uxuQ (predicted glucuronate TRAP transporter, small subunit): 1 of 3 genomes (Ping_0134)
- uxuM (predicted glucuronate TRAP transporter, large subunit): 1 of 3 genomes (Ping_0133)
- kdgK (2-dehydro-3-deoxygluconate kinase (EC 2.7.1.45)): 1 of 3 genomes (Ping_0130)
- eda (2-dehydro-3-deoxyphosphogluconate aldolase (EC 4.1.2.14)): 1 of 3 genomes (Ping_0129)
- Ping_0128 (hypothetical protein): 1 of 3 genomes (Ping_0128)
- bglX (Periplasmic beta-glucosidase precursor): 1 of 3 genomes (Ping_0139)
- uxaB (Altronate oxidoreductase): 1 of 3 genomes (Tola_3026)
- uxaA (Altronate dehydratase): 1 of 3 genomes (Tola_3027)
- lfaT (putative hexuronate transporter, MFS family): 1 of 3 genomes (Tola_2885)
- lfaA (Alpha-glucosidase (EC 3.2.1.20)): 1 of 3 genomes (Tola_2886)

Regulog: UxuR - Psychromonadaceae/Aeromonadales
Biological process: Glucuronate utilization
Effector: Glucuronate
Regulator family: GntR/Others
